Mitochondrial pathway: TCA-associated
Species: Mus musculus
Database: MitoCarta3.0 (Rath et al. 2021, PMID:33174596)
Parent terms: is a Carbohydrate metabolism

Members (15):
- Abhd11 (abhydrolase domain containing 11): (matrix)
- Acly (ATP citrate lyase): (matrix)
- D2hgdh (D-2-hydroxyglutarate dehydrogenase): (matrix)
- Fahd1 (fumarylacetoacetate hydrolase domain containing 1): (matrix)
- L2hgdh (L-2-hydroxyglutarate dehydrogenase): (inner membrane)
- Me2 (malic enzyme 2, NAD(+)-dependent, mitochondrial): (matrix)
- Me3 (malic enzyme 3, NADP(+)-dependent, mitochondrial): (matrix)
- Mpc1 (mitochondrial pyruvate carrier 1): (inner membrane)
- Mpc1l (mitochondrial pyruvate carrier 1 like): (inner membrane)
- Mpc2 (mitochondrial pyruvate carrier 2): (inner membrane)
- Pck2 (phosphoenolpyruvate carboxykinase 2 (mitochondrial)): (matrix)
- Pcx (pyruvate carboxylase): (matrix)
- Sfxn5 (sideroflexin 5): (inner membrane)
- Slc25a1 (solute carrier family 25 (mitochondrial carrier, citrate transporter), member 1): (inner membrane)
- Slc25a11 (solute carrier family 25 (mitochondrial carrier oxoglutarate carrier), member 11): (inner membrane)
